Candidate Homo sapiens genes, from OCR of the figure and alias matching: BDNF, GSK3B, MARCKS, BAD, CTNNB1

Caption: Neurotrophic and neuroprotective pathways targeted by lithium. BDNF receptor (Trk-B) activation activates the ERK/MAPK pathway, which inhibits GSK-3β (a critical cellular target and effector for diverse proteins) and bad. This activation increases the expression of nuclear CREB, in turn facilitating the expression of neurotrophic/neuroprotective proteins such as bcl-2 and BDNF itself. Mitochondrial bcl-2 also inhibits pro-apoptotic activation of bad, as well as consequent mitochondrial increases of calcium influx and cytochrome c release. Dysregulated intracellular calcium levels, which may increase the risk of cellular apoptosis, have been associated with the pathophysiology of bipolar disorder. Lithium downregulates ER calcium release via an IP3 Rdependent mechanism, and also increases bcl-2 expression, which improves mitochondrial stability and prevents the activation of apoptotic cascades. IMPase, also directly inhibited by lithium, recycles IP3. In addition, cellular signaling through Wnt glycoproteins and frizzled receptors inhibits GSK-3β. Lithium's inhibition of GSK-3β prevents β-catenin phosphorylation and stimulates its translocation to the nucleus, thus targeting the transcription of specific genes activating neurotrophic effects and synaptogenesis. Different neurotransmitters target receptors coupled to G proteins. Among these, D1, D5, and β-adrenergic receptors are coupled to G α stimulatory proteins that activate AC; H3, D2, D3, and D4 receptors are coupled to Gα inhibitory proteins that inhibit AC; serotonergic, α1-adrenergic, M1, M3, and M5 receptors are coupled to Gq/11, which activates PLC. PLC, in turn, hydrolyses PIP2 to IP3 and DAG. DAG activates PKC, which plays a significant role in regulating pre- and postsynaptic aspects of neurotransmission and diverse cellular processes. Lithium also indirectly inhibits PKC. The text provides a complete description of these interactions. Arrows represent ‘activation’, perpendicular lines represent ‘inhibition’, and dotted lines represent ‘indirect effects’. bad = bcl-2-associated death promoter; bag-1 = bcl-2-associated athanogene; GPCR = G-protein-coupled receptors; IP3R = IP3 receptor; MARCKS = myristoylated alanine-rich C kinase substrate; Raf, MEK, ERK, RSK = components of the ERK pathway; Trk-B = tropomyosin receptor kinase.
Paper: Novel Insights into Lithium's Mechanism of Action: Neurotrophic and Neuroprotective Effects. Jorge A. Quiroz, et al. Neuropsychobiology. 2010 Jun;62(1):50-60. PMC2889681, F1
Pathway figure: Neurotrophic and neuroprotective pathways targeted by lithium
